Ibuprofen trelamine (USAN)
KEGG drug D12597
Also called: Ibuprofen diethylaminoethyl ester

Properties:
  Formula: C19H31NO2
  Exact mass: 305.2355
  Mol weight: 305.45

Efficacy:
  Analgesic, Anti-inflammatory, Antipyretic, COX inhibitor

Targets:
  PTGS1 (COX1)
  PTGS2 (COX2)

Pathways of the targets:
  Arachidonic acid metabolism (hsa00590)

Metabolism:
  Enzyme: CYP2C9

Class:
  Anti-inflammatory
  DG01504  Nonsteroidal anti-inflammatory drug (NSAID)
  DG01908  Anti-inflammatory drug, propionic acid derivative
  Metabolizing enzyme substrate
  DG01642  CYP2C9 substrate

Classification:
  Anatomical Therapeutic Chemical (ATC) classification > C CARDIOVASCULAR SYSTEM > C01 CARDIAC THERAPY > C01E OTHER CARDIAC PREPARATIONS > C01EB Other cardiac preparations > C01EB16 Ibuprofen
  Anatomical Therapeutic Chemical (ATC) classification > G GENITO URINARY SYSTEM AND SEX HORMONES > G02 OTHER GYNECOLOGICALS > G02C OTHER GYNECOLOGICALS > G02CC Antiinflammatory products for vaginal administration > G02CC01 Ibuprofen
  Anatomical Therapeutic Chemical (ATC) classification > M MUSCULO-SKELETAL SYSTEM > M01 ANTIINFLAMMATORY AND ANTIRHEUMATIC PRODUCTS > M01A ANTIINFLAMMATORY AND ANTIRHEUMATIC PRODUCTS, NON-STEROIDS > M01AE Propionic acid derivatives > M01AE01 Ibuprofen
  Anatomical Therapeutic Chemical (ATC) classification > M MUSCULO-SKELETAL SYSTEM > M02 TOPICAL PRODUCTS FOR JOINT AND MUSCULAR PAIN > M02A TOPICAL PRODUCTS FOR JOINT AND MUSCULAR PAIN > M02AA Antiinflammatory preparations, non-steroids for topical use > M02AA13 Ibuprofen
  Anatomical Therapeutic Chemical (ATC) classification > R RESPIRATORY SYSTEM > R02 THROAT PREPARATIONS > R02A THROAT PREPARATIONS > R02AX Other throat preparations > R02AX02 Ibuprofen
  Drug groups > Anti-inflammatory > DG01504  Nonsteroidal anti-inflammatory drug (NSAID) > DG01908  Anti-inflammatory drug, propionic acid derivative > DG00245  Ibuprofen
  Drug groups > Metabolizing enzyme substrate > DG01642  CYP2C9 substrate > DG00245  Ibuprofen
  Target-based classification of drugs > Enzymes > Oxidoreductases (EC1) > Prostaglandin synthase > PTGS1 (COX1)
  Target-based classification of drugs > Enzymes > Oxidoreductases (EC1) > Prostaglandin synthase > PTGS2 (COX2)
  Drug metabolizing enzymes and transporters [br08309.html] > Drug metabolizing enzymes

Comment:
  ATC code: C01EB16 G02CC01 M01AE01 M02AA13 R02AX02
  Chemical structure group: DG00245
  Product (DG00245): D00126<JP/US> D01122<JP> D06606<JP/US>

Cross-references:
  CAS: 64622-41-9
  PubChem: 497621010
